Reaction: propanoyl-CoA + glycine = CoA + 2-amino-4-oxopentanoic acid
Mass and charge balanced.
Compounds:
- propanoyl-CoA (MNXM1364266; chebi:57392), C24H36N7O17P3S, charge -4, SMILES CCC(=O)SCCNC(=O)CCNC(=O)[C@H](O)C(C)(C)COP(=O)([O-])OP(=O)([O-])OC[C@H]1O[C@@H](N2C=NC3=C2N=CN=C3N)[C@H](O)[C@@H]1OP(=O)([O-])[O-]
- glycine (MNXM29; chebi:57305), C2H5NO2, charge 0, SMILES [NH3+]CC(=O)[O-]
- CoA (MNXM727276; chebi:57287), C21H32N7O16P3S, charge -4, SMILES CC(C)(COP(=O)([O-])OP(=O)([O-])OC[C@H]1O[C@@H](N2C=NC3=C2N=CN=C3N)[C@H](O)[C@@H]1OP(=O)([O-])[O-])[C@@H](O)C(=O)NCCC(=O)NCCS
- 2-amino-4-oxopentanoic acid (MNXM730386; chebi:15914), C5H9NO3, charge 0, SMILES CC(=O)CC(N)C(=O)O

The same reaction in each source database:
- SABIO-RK: Glycine + Propanoyl-CoA = Coenzyme A + 2-Amino-4-oxopentanoate

Names: glycine C-acetyltransferase
EC numbers: 2.3.1.29 (glycine C-acetyltransferase)
Source identifiers: SABIO-RK 12057
MetaNetX MNXR131043
